Ortholog: Mats homologue
KEGG ortholog K20236

Pathways:
- Hippo signaling pathway - multiple species (map04392)

Genes in model organisms:
- Caenorhabditis elegans (nematode): mob-2
